Tctex1d1: innate immunity interactions
Curated in InnateDB. Organism: Mus musculus.

Stat4 interacts with Tctex1d1 (transcriptional regulation; Tctex1d1 dna). chromatin immunoprecipitation array, CD4-positive helper T cell, PMID 19710469